# cyclopenase
EC 4.1.99.27
Class: Lyases > Carbon-carbon lyases > Other carbon-carbon lyases
Systematic name: (-)-cyclopenine methyl-isocyanate lyase (viridicatin-forming)
Also called: asqI (gene name)

[Reaction]
* (-)-cyclopenine = viridicatin + methyl isocyanate

[Reactions in KEGG]
* (-)-Cyclopenine <=> Viridicatin + Methyl isocyanate (R13135)

[Substrates]
* (-)-cyclopenine

[Products]
* viridicatin; methyl isocyanate

[Comment]
* This fungal enzyme catalyses a key reaction in the biosynthesis of quinolone compounds, converting the benzodiazepine structure into a quinolone structure. The enzyme is also active with (-)-4'-methoxycyclopenine.

[Orthologs]
* cyckopenase (ASQI, K26348)

[History]
* EC 4.1.99.27 created 2022

[References]
* Kishimoto S et al. Enzymatic one-step ring contraction for quinolone biosynthesis. Nat Commun 9:2826 (2018) PMID:30026518
